Pathways for WB-induced apoptosis and cell cycle arrest in SMMC-7721 cells
Wentilactone B induces G2/M phase arrest and apoptosis via the Ras/Raf/MAPK signaling pathway in human hepatoma SMMC-7721 cells. Z Zhang, et al. Cell Death Dis. 2013 Jun;4(6):e657. PMC3698549, F7

Overview of the pathways for WB-induced apoptosis and cell cycle arrest in SMMC-7721 cells
